MNXR204015: reaction in the MetaNetX namespace

Reaction: 4-Hydroxyvoriconazole Glucuronide (MNXM1560289) [side 1] = 4-Hydroxyvoriconazole Glucuronide (MNXM1560289) [side 2]
Mass and charge balanced. Transport between compartments.
Compounds:
- 4-Hydroxyvoriconazole Glucuronide (MNXM1560289; vmhM:4oh_vcz_glc), C22H22F3N5O8, charge 0, SMILES O=C(O)[C@H]1OC(OC[C@@H](C2=NC=NC=C2F)[C@](O)(CN2C=NC=N2)C2=C(F)C=C(F)C=C2)[C@H](O)[C@@H](O)[C@@H]1O

The same reaction in each source database:
- VMH 4OH_VCZ_GLCt: 4-Hydroxyvoriconazole Glucuronide [extracellular] => 4-Hydroxyvoriconazole Glucuronide [cytosol]
- VMH 4OH_VCZ_GLCtex: 4-Hydroxyvoriconazole Glucuronide [extracellular] => 4-Hydroxyvoriconazole Glucuronide [periplasm]
